Receptor: Pcdhb12
Organism: Mus musculus

Ligands in cell-cell communication lists:
Pcdhb12: listed by CellChatDB v2, ConnectomeDB2025; PCDH signalling; cell-cell contact; PMID 35253643, 32694982, 25171406
Pcdhb4: listed by CellChatDB v2; PCDH signalling; cell-cell contact; PMID 35253643, 32694982